L-malate degradation II

Organisms with evidence: Ascaris suum, Escherichia coli str. K-12 substr. MG1655, Saccharomyces cerevisiae, Lacticaseibacillus casei
Source: MetaCyc

Identifier: PWY-7686
Synonyms: (S)--malate degradation II
Pathway class: (S)-Malate Degradation
Linked pathways: pyruvate -> pyruvate decarboxylation to acetyl CoA I
Expected taxonomic range: Opisthokonta; Bacteria

Reactions in order:
1. (S)-malate + NAD+ => pyruvate + CO2 + NADH (EC 1.1.1.38; 1.1.1.39-RXN)
   enzyme: malic enzyme (NAD), gene not recorded; cofactors: Mn2+; activated by acetyl-CoA, coenzyme A
   enzyme: NAD+-dependent malate dehydrogenase [Ascaris suum], encoded by M81055 (P27443); cofactors: Mn2+, Mg2+; activated by fumarate, oxalate; inhibited by Cd2+, diethylpyrocarbonate, diacetyl, 4,4'-dithiodipyridine, N-ethylmaleimide, 5,5'-dithio-bis-2-nitrobenzoate, oxalate
   enzyme: malate dehydrogenase, NAD-requiring [Escherichia coli], encoded by maeA (b1479); cofactors: Mn2+; activated by L-aspartate (allosteric); inhibited by coenzyme A (allosteric), NAD+ (uncompetitive), ATP, (S)-malate (uncompetitive), oxaloacetate, acetyl-CoA (allosteric); located in cytosol
   enzyme: malic enzyme (NAD), gene not recorded
   enzyme: malate dehydrogenase [Saccharomyces cerevisiae], encoded by MAE1 (YKL029C)
   enzyme: malate dehydrogenase (oxaloacetate-decarboxylating) [Lactobacillus casei], encoded by maeE

Genes (4): M81055, maeA, MAE1, maeE
